# Lewis x-sulfated
KEGG glycan G01078
Also called: (Gal)1 (GlcNAc)1 (LFuc)1 (S)1

[Properties]
- Mass: 609.6
- Composition: (Gal)1 (GlcNAc)1 (LFuc)1 (S)1

[Classification]
- CD molecules > Carbohydrates
- Blood groups and carbohydrate antigens [br08110.html] > Lewis blood group
- Glycan epitopes [br08111.html]

[Cross-references]
- CCSD
- :
- 31040
- 33908
- 40421
- 43526
- 44471
- 45127
- 49001
- GlyTouCan:
- G26555CS
- JCGGDB:
- JCGG-STR008498
